Gene set: OKAMOTO_DRY-SEED_DN
Species: Arabidopsis thaliana
Database: PlantGSEA
Description: ABA-downregulated genes in dry seeds (Table S3 PubmedID:20088898)

The phytohormone abscisic acid (ABA) plays important roles in the induction and maintenance of seed dormancy. Although application of exogenous ABA inhibits germination, the effects of exogenous ABA on ABA-mediated gene transcription differ from those of endogenous ABA. To understand how endogenous ABA regulates the transcriptomes in seeds, we performed comprehensive expression analyses using whole-genome Affymetrix tiling arrays in two ABA metabolism mutants ¨C an ABA-deficient mutant (aba2) and an ABA over-accumulation mutant (cyp707a1a2a3?triple mutant). Hierarchical clustering and principal components analyses showed that differences in endogenous ABA levels do not influence global expression of stored mRNA in dry seeds. However, the transcriptome after seed imbibition was related to endogenous ABA levels in both types of mutant. Endogenous ABA-regulated genes expressed in imbibed seeds included those encoding key ABA signaling factors and gibberellin-related components. In addition, cohorts of ABA-upregulated genes partially resembled those of dormant genes, whereas ABA-downregulated genes were partially overlapped with after-ripening-regulated genes. Bioinformatic analyses revealed that 6105 novel genes [non-Aradopsis Genome Initiative (AGI) transcriptional units (TUs)] were expressed from unannotated regions. Interestingly, approximately 97% of non-AGI TUs possibly encoded hypothetical non-protein-coding RNAs, including a large number of antisense RNAs. In dry and imbibed seeds, global expression profiles of non-AGI TUs were similar to those of AGI genes. For both non-AGI TUs and AGI code genes, we identified those that were regulated differently in embryo and endosperm tissues. Our results suggest that transcription in Arabidopsis seeds is more complex and dynamic than previously thought.
Authors: Liming Lai and Xijin Ge
Collection: Literature

Genes (20):
SUC2, GPT2, PYK10, PMEPCRA, ESE3, PHT3;1, EXPA1, AT3G45310, PBP1, AT5G20950, DWF1, PHS2, ATS3, JAL34, AT5G11420, RGL2, DGR2, scpl35, EXPA2, EXPA10
